Curated chemical-gene interactions, Comparative Toxicogenomics Database
Organism: Homo sapiens

The compound results in increased expression of protein:
- KLK3, TFF1 (PMID 11580929)

Interactions in context:
- [the compound co-treated with tert-Butylhydroperoxide co-treated with Hydrocortisone] results in decreased secretion of CXCL8 protein (PMID 29935159)
- the compound inhibits the reaction [tert-Butylhydroperoxide results in decreased expression of HSD11B1 mRNA] (PMID 29935159)
- the compound inhibits the reaction [tert-Butylhydroperoxide results in increased expression of TNF mRNA] (PMID 29935159)
- the compound promotes the reaction [Hydrogen Peroxide results in increased expression of VEGFA mRNA] (PMID 12374620)
- the compound promotes the reaction [Hydrogen Peroxide results in increased expression of VEGFA protein] (PMID 12374620)

Effects on cell and tissue processes:
- the compound inhibits the reaction [hexabromocyclododecane results in increased apoptotic process], in Hep G2 Cells (PMID 24291159)
- [the compound co-treated with Hydrocortisone co-treated with tert-Butylhydroperoxide] results in decreased cell growth, in Monocytes, Cell Line (PMID 29935159)
- the compound inhibits the reaction [hexabromocyclododecane results in decreased cell population proliferation], in Hep G2 Cells (PMID 24291159)
- the compound inhibits the reaction [tert-Butylhydroperoxide results in decreased histone deacetylase activity], in Monocytes, Cell Line, Cell Nucleus (PMID 29935159)
- the compound inhibits the reaction [hexabromocyclododecane results in increased reactive oxygen species metabolic process], in Hep G2 Cells (PMID 24291159)
- the compound inhibits the reaction [hexabromocyclododecane affects regulation of cytosolic calcium ion concentration], in Hep G2 Cells (PMID 24291159)
- the compound inhibits the reaction [hexabromocyclododecane affects regulation of mitochondrial membrane potential], in Hep G2 Cells (PMID 24291159)

Compound: Grape Seed Extract (MeSH D056604)
